sovateltide
organism not stated, Comparative Toxicogenomics Database, MeSH C074308

Interactions in context:
- sovateltide binds to and results in increased activity of EDNRB protein (PMID 10961375)
